Targeting Signaling Pathway Networks in Several Malignant Tumors: Progresses and Challenges
Targeting Signaling Pathway Networks in Several Malignant Tumors: Progresses and Challenges. Hongdan He, et al. Front Pharmacol. 2021;12:675675. PMC8203325, F2

Intracellular signaling via the PI3K/AKT/mTOR pathway.

Possible Homo sapiens genes, matched automatically to the figure's text: GRB2, RHEB, PTEN, PDK1, TSC2, TSC1
